rhto: Tyrosine metabolism
Organism: Rhodotorula toruloides
33 reactions and 19 genes.

1. mitochondrial alcohol dehydrogenase (r_0165), EC 1.1.1.1
   acetaldehyde + H+ + NADH -> ethanol + NAD  (mitochondrion)
   Genes: RHTO_03062 or RHTO_03098 or RHTO_04708
   Note: Included by getModelFromHomology

2. aldehyde dehydrogenase (2-methylbutanol, NAD) (r_0166), EC 1.1.1.-, 1.1.1.1, 1.1.1.284
   2-methylbutanal + H+ + NADH -> 2-methylbutanol + NAD  (cytoplasm)
   Genes: RHTO_03062 or RHTO_03098 or RHTO_03559
   Note: Included by getModelFromHomology

3. aldehyde dehydrogenase (2-methylbutanol, NAD) (r_0167), EC 1.1.1.1
   2-methylbutanal + H+ + NADH -> 2-methylbutanol + NAD  (mitochondrion)
   Genes: RHTO_03062 or RHTO_03098 or RHTO_04708
   Note: Included by getModelFromHomology

4. aldehyde dehydrogenase (2-phenylethanol, NAD) (r_0169), EC 1.1.1.-, 1.1.1.1, 1.1.1.284
   H+ + NADH + phenylacetaldehyde -> 2-phenylethanol + NAD  (cytoplasm)
   Genes: RHTO_03062 or RHTO_03098 or RHTO_03559
   Note: Included by getModelFromHomology

5. aldehyde dehydrogenase (2-phenylethanol, NAD) (r_0170), EC 1.1.1.1
   H+ + NADH + phenylacetaldehyde -> 2-phenylethanol + NAD  (mitochondrion)
   Genes: RHTO_03062 or RHTO_03098 or RHTO_04708
   Note: Included by getModelFromHomology

6. aldehyde dehydrogenase (3-aminopropanal, NAD) (r_0172), EC 1.2.1.3
   3-aminopropanal + H2O + NAD -> beta-alanine + 2 H+ + NADH  (cytoplasm)
   Genes: RHTO0S_21e01882g or RHTO_04310 or RHTO_04425 or RHTO_05680 or RHTO_05838
   Note: Included by getModelFromHomology

7. aldehyde dehydrogenase (isoamyl alcohol, NAD) (r_0179), EC 1.1.1.-, 1.1.1.1, 1.1.1.284
   3-methylbutanal + H+ + NADH -> isoamylol + NAD  (cytoplasm)
   Genes: RHTO_03062 or RHTO_03098 or RHTO_03559
   Note: Included by getModelFromHomology

8. aldehyde dehydrogenase (isoamyl alcohol, NAD) (r_0180), EC 1.1.1.1
   3-methylbutanal + H+ + NADH -> isoamylol + NAD  (mitochondrion)
   Genes: RHTO_03062 or RHTO_03098 or RHTO_04708
   Note: Included by getModelFromHomology

9. aldehyde dehydrogenase (isobutyl alcohol, NAD) (r_0182), EC 1.1.1.-, 1.1.1.1, 1.1.1.284
   H+ + isobutyraldehyde + NADH -> isobutanol + NAD  (cytoplasm)
   Genes: RHTO_03062 or RHTO_03098 or RHTO_03559
   Note: Included by getModelFromHomology

10. aldehyde dehydrogenase (isobutyl alcohol, NAD) (r_0183), EC 1.1.1.1
   H+ + isobutyraldehyde + NADH -> isobutanol + NAD  (mitochondrion)
   Genes: RHTO_03062 or RHTO_03098 or RHTO_04708
   Note: Included by getModelFromHomology

11. aldehyde dehydrogenase (phenylacetaldehyde, NAD) (r_0185), EC 1.2.1.3
   H2O + NAD + phenylacetaldehyde -> 2 H+ + NADH + phenylacetic acid  (cytoplasm)
   Genes: RHTO_04310 or RHTO_04425 or RHTO_05838
   Note: Included by getModelFromHomology

12. aldehyde dehydrogenase (tryptophol, NAD) (r_0186), EC 1.1.1.-, 1.1.1.1, 1.1.1.284
   H+ + indol-3-ylacetaldehyde + NADH -> NAD + tryptophol  (cytoplasm)
   Genes: RHTO_03062 or RHTO_03098 or RHTO_03559
   Note: Included by getModelFromHomology

13. aldehyde dehydrogenase (tryptophol, NAD) (r_0187), EC 1.1.1.1
   H+ + indol-3-ylacetaldehyde + NADH -> NAD + tryptophol  (mitochondrion)
   Genes: RHTO_03062 or RHTO_03098 or RHTO_04708
   Note: Included by getModelFromHomology

14. formaldehyde dehydrogenase (r_0443), EC 1.1.1.-, 1.1.1.1, 1.1.1.284
   formaldehyde + glutathione + NAD -> H+ + NADH + S-formylglutathione  (cytoplasm)
   Genes: RHTO_03559
   Note: Included by getModelFromHomology

15. succinate-semialdehyde dehydrogenase (NADP) (r_1023), EC 1.2.1.16
   H2O + NADP(+) + succinic semialdehyde -> 2 H+ + NADPH + succinate  (cytoplasm)
   Genes: RHTO_02062 or RHTO_04425
   Note: Included by getModelFromHomology

16. 2-aminoadipate transaminase (r_0018), EC 2.6.1.39, 2.6.1.57, 2.6.1.7
   2-oxoadipic acid + L-glutamate <-> 2-oxoglutarate + L-2-aminoadipate  (cytoplasm)
   Genes: RHTO_07353
   Note: Included by getModelFromHomology

17. aspartate transaminase (r_0216), EC 2.6.1.1
   2-oxoglutarate + L-aspartate <-> L-glutamate + oxaloacetate  (cytoplasm)
   Genes: RHTO_00425 or RHTO_01027
   Note: Included by getModelFromHomology

18. histidinol-phosphate transaminase (r_0538), EC 2.6.1.9
   3-(imidazol-4-yl)-2-oxopropyl dihydrogen phosphate + L-glutamate -> 2-oxoglutarate + L-histidinol phosphate  (cytoplasm)
   Genes: RHTO_06254
   Note: Included by getModelFromHomology

19. L-erythro-4-hydroxyglutamate:2-oxoglutarate aminotransferase (r_0681), EC 2.6.1.1
   2-oxoglutarate + erythro-4-hydroxy-L-glutamic acid -> 4-hydroxy-2-oxoglutarate + L-glutamate  (cytoplasm)
   Genes: RHTO_00425 or RHTO_01027
   Note: Included by getModelFromHomology

20. phenylalanine transaminase (r_0851), EC 2.6.1.39, 2.6.1.57
   2-oxoglutarate + L-phenylalanine <-> keto-phenylpyruvate + L-glutamate  (cytoplasm)
   Genes: RHTO_00143 or RHTO_01136 or RHTO_07034
   Note: Identified by MENECO to produce biomass components

21. phenylalanine transaminase (r_2117), EC 2.6.1.57, 2.6.1.7
   L-phenylalanine + pyruvate <-> keto-phenylpyruvate + L-alanine  (cytoplasm)
   Genes: RHTO_07034
   Note: Identified by MENECO to produce biomass components

22. tryptophan transaminase (r_2118), EC 2.6.1.57, 2.6.1.7
   keto-phenylpyruvate + L-tryptophan -> indole-3-pyruvate + L-phenylalanine  (cytoplasm)
   Genes: RHTO_07034
   Note: Identified by MENECO to produce biomass components

23. tyrosine transaminase (r_2119), EC 2.6.1.57, 2.6.1.7
   3-(4-hydroxyphenyl)pyruvate + L-alanine <-> L-tyrosine + pyruvate  (cytoplasm)
   Genes: RHTO_07034
   Note: Identified by MENECO to produce biomass components

24. tyrosine transaminase (r_1063), EC 2.6.1.39, 2.6.1.57
   3-(4-hydroxyphenyl)pyruvate + L-glutamate <-> 2-oxoglutarate + L-tyrosine  (cytoplasm)
   Genes: RHTO_00143 or RHTO_01136 or RHTO_07034
   Note: Identified by MENECO to produce biomass components

25. tryptophan transaminase (r_1056), EC 2.6.1.39, 2.6.1.57
   2-oxoglutarate + L-tryptophan -> indole-3-pyruvate + L-glutamate  (cytoplasm)
   Genes: RHTO_00143 or RHTO_01136 or RHTO_07034
   Note: Identified by MENECO to produce biomass components

26. alcohol dehydrogenase (ethanol to acetaldehyde) (r_0163), EC 1.1.1.1
   ethanol + NAD -> acetaldehyde + H+ + NADH  (cytoplasm)
   Genes: RHTO_00513 or RHTO_00517 or RHTO_03062 or RHTO_03098
   Note: Included by getModelFromHomology

27. alcohol dehydrogenase, (acetaldehyde to ethanol) (r_2115), EC 1.1.1.1
   acetaldehyde + H+ + NADH -> ethanol + NAD  (cytoplasm)
   Genes: RHTO_03062 or RHTO_03098
   Note: Included by getModelFromHomology

28. acetaldehyde dehydrogenase (r_2116), EC 1.2.1.3
   acetaldehyde + H2O + NAD -> acetate + H+ + NADH  (cytoplasm)
   Genes: RHTO0S_21e01882g or RHTO_02062 or RHTO_04310 or RHTO_04425 or RHTO_05680 or RHTO_05838
   Note: Included by getModelFromHomology

29. aspartate transaminase (r_0217), EC 2.6.1.1
   L-glutamate + oxaloacetate -> 2-oxoglutarate + L-aspartate  (mitochondrion)
   Genes: RHTO_01027
   Note: Included by getModelFromHomology

30. L-erythro-4-hydroxyglutamate:2-oxoglutarate aminotransferase (r_0682), EC 2.6.1.1
   2-oxoglutarate + erythro-4-hydroxy-L-glutamic acid -> 4-hydroxy-2-oxoglutarate + L-glutamate  (mitochondrion)
   Genes: RHTO_01027
   Note: Included by getModelFromHomology

31. aspartate transaminase (r_0218), EC 2.6.1.1
   2-oxoglutarate + L-aspartate <-> L-glutamate + oxaloacetate  (peroxisome)
   Genes: RHTO_00425 or RHTO_01027
   Note: Included by getModelFromHomology

32. tyrosine transaminase (r_1065), EC 2.6.1.1
   3-(4-hydroxyphenyl)pyruvate + L-glutamate -> 2-oxoglutarate + L-tyrosine  (peroxisome)
   Genes: RHTO_00425 or RHTO_01027
   Note: Included by getModelFromHomology

33. L-erythro-4-hydroxyglutamate:2-oxoglutarate aminotransferase (r_0683), EC 2.6.1.1
   2-oxoglutarate + erythro-4-hydroxy-L-glutamic acid -> 4-hydroxy-2-oxoglutarate + L-glutamate  (peroxisome)
   Genes: RHTO_00425 or RHTO_01027
   Note: Included by getModelFromHomology